2-deoxy-D-ribose 1-phosphate degradation in Thermotoga sp. (strain RQ2)

Class: Carbohydrate degradation

Sub-pathway: D-glyceraldehyde 3-phosphate and acetaldehyde from 2-deoxy-alpha-D-ribose 1-phosphate
Step 2 of 2: Deoxyribose-phosphate aldolase, gene deoC (TRQ2_1222), UniProt B1LB68, EC 4.1.2.4
  2-deoxy-D-ribose 5-phosphate = D-glyceraldehyde 3-phosphate + acetaldehyde [RHEA:12821]
  Location: Cytoplasm
  Function: Catalyzes a reversible aldol reaction between acetaldehyde and D-glyceraldehyde 3-phosphate to generate 2-deoxy-D-ribose 5-phosphate.
  Evidence for the pathway: by sequence model
